Organism: Saccharomyces cerevisiae S288C

Components:
SLD2 (DNA replication regulator SLD2, UniProt P34252)
DPB11 (DNA replication regulator DPB11, UniProt P47027)
SLD3 (DNA replication regulator SLD3, UniProt P53135)

Evidence: biological system reconstruction evidence based on inference from background scientific knowledge used in manual assertion (ECO:0005547)
References: PMID 26710261, PMID 17167417, PMID 17230184

Complex: DPB11-SLD3-SLD2 DNA replication complex
Complex Portal accession: CPX-1188
Also called: 11–3–2 complex

Associate with replication origins and promotes loading of DNA polymerases onto the origins to initiate chromosomal DNA replication when cyclin-dependent kinase activity increases at the G1/S cell cycle boundary. May play an active role in assembly or activation of the replication fork CMG helicase (CPX-297) thus playing a role in a critical S phase regulatory mechanism that restricts DNA replication to S phase. Interaction of the complex with with single-stranded DNA may be important for GINS attachment to MCM.

Properties: DPB11 is believed to be a scaffolding protein that attaches to CDK-phosphorylated SLD2 and SLD3. Each of these proteins, SLD2, SLD3, and DPB11, bind directly to the MCM complex and single-stranded DNA.

Gene Ontology: single-stranded DNA binding (GO:0003697); regulation of initiation of premeiotic DNA replication (GO:1903466); mitotic DNA replication checkpoint (GO:0033314); DNA replication preinitiation complex (GO:0031261)